Organism: Salmonella paratyphi B (strain ATCC BAA-1250 / SPB7)

Sub-pathway: 1,4-dihydroxy-2-naphthoate from chorismate
Step 2 of 7: 2-succinyl-5-enolpyruvyl-6-hydroxy-3-cyclohexene-1-carboxylate synthase, gene menD (SPAB_00672), UniProt A9N5A2, EC 2.2.1.9
  isochorismate + 2-oxoglutarate + H(+) = 5-enolpyruvoyl-6-hydroxy-2-succinyl-cyclohex-3-ene-1-carboxylate + CO2 [RHEA:25593]
  Cofactors: Mg(2+), Mn(2+), thiamine diphosphate
  Function: Catalyzes the thiamine diphosphate-dependent decarboxylation of 2-oxoglutarate and the subsequent addition of the resulting succinic semialdehyde-thiamine pyrophosphate anion to isochorismate to yield 2-succinyl-5-enolpyruvyl-6-hydroxy-3-cyclohexene-1-carboxylate (SEPHCHC).
  Evidence for the pathway: by sequence model
Step 3 of 7: 2-succinyl-6-hydroxy-2,4-cyclohexadiene-1-carboxylate synthase, gene menH (SPAB_00673), UniProt A9N5A3, EC 4.2.99.20
  5-enolpyruvoyl-6-hydroxy-2-succinyl-cyclohex-3-ene-1-carboxylate = (1R,6R)-6-hydroxy-2-succinyl-cyclohexa-2,4-diene-1-carboxylate + pyruvate [RHEA:25597]
  Function: Catalyzes a proton abstraction reaction that results in 2,5-elimination of pyruvate from 2-succinyl-5-enolpyruvyl-6-hydroxy-3-cyclohexene-1-carboxylate (SEPHCHC) and the formation of 2-succinyl-6-hydroxy-2,4-cyclohexadiene-1-carboxylate (SHCHC).
  Evidence for the pathway: by sequence model
Step 4 of 7: o-succinylbenzoate synthase, gene menC (SPAB_00675), UniProt A9N5A5, EC 4.2.1.113
  (1R,6R)-6-hydroxy-2-succinyl-cyclohexa-2,4-diene-1-carboxylate = 2-succinylbenzoate + H2O [RHEA:10196]
  Cofactors: a divalent metal cation
  Evidence for the pathway: by sequence model

Pathway: 1,4-dihydroxy-2-naphthoate biosynthesis (quinol/quinone metabolism) in Salmonella paratyphi B (strain ATCC BAA-1250 / SPB7).
